Curated chemical-gene interactions, Comparative Toxicogenomics Database
Organism: Mus musculus

The compound results in decreased phosphorylation of protein:
- Ppp1r1b (PMID 11880652)

The compound results in increased phosphorylation of protein:
- Ppp1r1b (PMID 11880652)

Compound: 2-ethyl-5-methoxy-N,N-dimethyltryptamine (MeSH C406233)
